Pathway figure: Five signalling pathways in regulating the immune microenvironment of DW
Paper: Progress of microneedle targeted modulation technology in the reconstruction of immune microenvironment in diabetic wounds. Shunsheng Wang, et al. Eur J Med Res. 2025;30(NA). PMC12090542, F1
Candidate Homo sapiens genes, from OCR of the figure and alias matching: SMAD2, SMAD3, PDK1, MTOR, LRP5, LRP6, SRC, CTNNB1, APC, SMAD4, TF, LEF1

Caption: The role of five signalling pathways in regulating the immune microenvironment of DW. (1) PI3 K/AKT/mTOR pathway: Upregulated cytokines, such as HIF-1α and VEGF, induce the transcription and protein expression levels of target genes through the PI3 K/AKT/mTOR signalling pathway, which regulates cell proliferation, migration, and angiogenesis to accelerate wound healing [56–58]. (2) JAK-STAT pathway: JAK/STAT pathway signalling leads to the upregulation of various proteins to regulate inflammatory response, angiogenesis, cell proliferation and migration, and ECM synthesis [62, 63]. (3) TGF-β/SMAD pathway: TGF-β regulates cell proliferation, differentiation, migration, apoptosis, and ECM synthesis by targeting genes through SMAD transcription factors [66–68]. (4) Wnt/β-catenin pathway: When the Wnt/β-catenin pathway is switched on and activated, the level of β-catenin in the cytoplasm increases and is translocated to the nucleus. It plays a key role in regulating cell proliferation, migration and fibroblastogenesis [73]. (5) VEGF pathway: The VEGF pathway is a key pathway in angiogenesis, signalling through VEGFR to activate multiple downstream pathways that regulate endothelial cell proliferation, survival, migration, and vascular permeability [71, 72]
